# Neurotransmitter biosynthesis
Organism: Homo sapiens
Source: UniProt keyword, keyword

Members (5):
CHAT, GAD1, GAD2, SLC5A7, TH